Text mining of the figure suggests these Homo sapiens genes: MOB2, MST1, STRIP1, STRIP2, LATS1, LATS2, MRE11, RAD50

Caption: The four branches of MOB control. The “MOB1 branch”: In human cells, hMOB1 phosphorylated by MST1/2 promotes the activation of NDR1/2 and LATS1/2 in the context of Hippo signalling and the regulation of other important cellular functions [,,]. The “MOB2 branch”: hMOB2 can interact with the MRN (Mre11-Rad50-Nbs1) DNA damage sensor complex, thereby supporting DNA damage and consequently cell cycle signalling [,]. The “MOB3 branch”: hMOB3s form a complex with MST1, in so doing regulating apoptotic signalling []. The “MOB4 branch”: hMOB4 as part of the STRIPAK (Striatin-interacting phosphatase and kinase) complex is likely to support the diverse cellular roles of the STRIPAK complex [,]. Notably, it is possible that these MOB branches do not signal in isolation, but rather may be interlinked as highlighted by dashed grey lines. For example, hMOB2 may connect with the “MOB1 branch” by competing with hMOB1 for NDR1/2 binding [,], the hMOB3s may link with the “MOB1 branch” through competing with hMOB1 for MST1/2 binding [,], or hMOB4 as part of the GCKIII-containing STRIPAK complex may connect with the “MOB1 branch” through GCKIII-mediated phosphorylation of NDR1/2 (see subchapter 4). Noteworthy, Hippo and STRIPAK signalling have already been found to be interconnected (see subchapter 4), although, to our knowledge, the specific roles of hMOB4 have not been defined. hMOBs are in green. MST1/2 and NDR/LATS kinases are in yellow and red, respectively. Established interactions are highlighted by black lines, while putative interconnections between “MOB branches” are shown by dashed grey lines. Phosphorylations are indicated by “P” in blue.
Paper: MOB (Mps one Binder) Proteins in the Hippo Pathway and Cancer. Ramazan Gundogdu, et al. Cells. 2019 Jun;8(6):569. PMC6627106, F4
Pathway figure: Four branches of MOB control
